Caption: Role of Sp1 in the Pkc1 signaling pathway of C. neoformans. Pkc1 phosphorylates a member of the MAPK signaling pathway, Bck1, with subsequent phosphorylation of Mkk2 and the downstream component Mpk1 to mediate cell wall integrity, growth at high temperature, and virulence. Pkc1 also regulates the transcription factor Sp1 by phosphorylation, leading to activation by nuclear translocation as well as by transcriptional mechanisms, leading to regulation of osmoresistance, cell wall integrity, and virulence in parallel with the MAPK pathway as well as a unique pathway leading to resistance to nitrosative stress, capsule production, and caspofungin resistance. Laccase (Lac1) is regulated by Pkc1 via an unknown pathway. DAG, diacylglycerol. Adapted from Gerik et al. ().
Paper: A Novel Specificity Protein 1 (SP1)-like Gene Regulating Protein Kinase C-1 (Pkc1)-dependent Cell Wall Integrity and Virulence Factors in Cryptococcus neoformans. Amos Adler, et al. J Biol Chem. 2011 Jun 10;286(23):20977-20990. PMC3121451, F7
Pathway figure: Role of Sp1 in the Pkc1 signaling pathway of C
